Heterotrimeric G protein complex (GNAI1, GNB1, GNG13)
Homo sapiens, CORUM

Synonyms: GNAI1-GNB1-GNG13 complex; G protein alpha-beta-gamma trimer; G-protein alphai1-beta1-gamma13 complex
Functions: heterotrimeric G-protein complex; signal transduction; regulation of G protein-coupled receptor signaling pathway
Cell line: Sf9 cells
Purification: coimmunoprecipitation
Reference: PMID 25733868

Subunits (3):
- GNG13 (G protein subunit gamma 13): Guanine nucleotide-binding protein G(I)/G(S)/G(O) subunit gamma-13
- GNAI1 (G protein subunit alpha i1): Guanine nucleotide-binding protein G(i) subunit alpha-1
- GNB1 (G protein subunit beta 1): Guanine nucleotide-binding protein G(I)/G(S)/G(T) subunit beta-1
